Phospholipid metabolism in Burkholderia thailandensis (strain ATCC 700388 / DSM 13276 / CCUG 48851 / CIP 106301 / E264)

Class: Lipid metabolism

Member: Phosphate acyltransferase, gene plsX (BTH_I1716), UniProt Q2SXU8, EC 2.3.1.274
  a fatty acyl-[ACP] + phosphate = an acyl phosphate + holo-[ACP] [RHEA:42292]
  Location: Cytoplasm
  Function: Catalyzes the reversible formation of acyl-phosphate (acyl-PO(4)) from acyl-[acyl-carrier-protein] (acyl-ACP). This enzyme utilizes acyl-ACP as fatty acyl donor, but not acyl-CoA.
  Evidence for the pathway: by sequence model
Member: Glycerol-3-phosphate acyltransferase, gene plsY (BTH_I0729), UniProt Q2T0L4, EC 2.3.1.275
  an acyl phosphate + sn-glycerol 3-phosphate = a 1-acyl-sn-glycero-3-phosphate + phosphate [RHEA:34075]
  Location: Cell inner membrane; Multi-pass membrane protein
  Evidence for the pathway: by sequence model
